MIBiG BGC0000315: CDA1b, CDA2a, CDA2b, CDA3a and 3 more

Organism: Streptomyces coelicolor A3(2) (NCBI taxon 100226)
Biosynthetic class: NRPS, Type I (release by macrolactonization)
Locus: AL645882.2, positions 3519449-3602320. Evidence linking the locus to the compound: Knock-out studies
Annotation: completeness complete, quality questionable.

Compounds
- CDA1b: C66H79N14O29P, 1562.4875 Da; SMILES O=C(N[C@@H](CC(O)=O)C(N[C@H](C1=CC=C(O)C=C1)C(N[C@@H](CC(O)=O)C(NCC(N[C@@H](C(N[C@@H](CCC(O)=O)C(N[C@@H](CC2=CNC3=C2C=CC=C3)C(O[C@H](C)[C@@H]4NC([C@H](CO)NC(C(O5)C5CCC)=O)=O)=O)=O)=O)[C@H](OP(O)(O)=O)C(N)=O)=O)=O)=O)=O)[C@H](CC(O)=O)NC([C@@H](CC6=CNC7=C6C=CC=C7)NC4=O)=O; bioactivity: antibacterial
- CDA2a: C66H77N14O29P, 1560.4718 Da; SMILES O=C(N[C@@H](CC(O)=O)C(N[C@H](C1=CC=C(O)C=C1)C(N[C@@H](CC(O)=O)C(NCC(N[C@@H](C(N[C@@H](CCC(O)=O)C(N/C(C(O[C@H](C)[C@@H]2NC([C@H](CO)NC(C(O3)C3CCC)=O)=O)=O)=C\C4=CNC5=C4C=CC=C5)=O)=O)[C@H](OP(O)(O)=O)C(N)=O)=O)=O)=O)=O)[C@H](CC(O)=O)NC([C@@H](CC6=CNC7=C6C=CC=C7)NC2=O)=O; bioactivity: antibacterial
- CDA2b: C67H81N14O29P, 1576.5031 Da; SMILES CCCC1OC1C(=O)N[C@@H](CO)C(=O)N[C@H]1[C@@H](C)OC(=O)[C@H](CC2=CNC3=C2C=CC=C3)NC(=O)[C@@H](NC(=O)[C@H](NC(=O)CNC(=O)[C@H](CC(O)=O)NC(=O)[C@H](NC(=O)[C@H](CC(O)=O)NC(=O)[C@H](CC(O)=O)NC(=O)[C@@H](CC2=CNC3=C2C=CC=C3)NC1=O)C1=CC=C(O)C=C1)[C@H](OP(O)(O)=O)C(N)=O)C(C)CC(O)=O; bioactivity: antibacterial
- CDA3a: C66H76N14O26, 1480.5055 Da; SMILES [H][C@@]1(CCC(O)=O)NC([C@](NC(CNC([C@@H](NC([C@@H](C2=CC=C(C=C2)O)NC([C@@H](NC([C@@H](NC([C@H](NC([C@H]([C@H](OC(/C(NC1=O)=C/C3=CNC4=C3C=CC=C4)=O)C)NC([C@@H](NC(C5OC5CCC)=O)CO)=O)=O)CC6=CNC7=C6C=CC=C7)=O)CC(O)=O)=O)CC(O)=O)=O)=O)CC(O)=O)=O)=O)([C@@H](C(N)=O)O)[H])=O; bioactivity: antibacterial
- CDA3b: C67H80N14O25, 1480.5419 Da; SMILES O=C(N[C@@H](CC(O)=O)C(N[C@H](C1=CC=C(O)C=C1)C(N[C@@H](CC(O)=O)C(NCC(N[C@@H](C(N[C@@H](CCC(O)=O)C(N[C@@H](CC2=CNC3=C2C=CC=C3)C(O[C@H](C)[C@@H]4NC([C@H](CO)NC(C(O5)C5CCC)=O)=O)=O)=O)=O)[C@@H](C(N)=O)O)=O)=O)=O)=O)[C@H](CC(O)=C)NC([C@@H](CC6=CNC7=C6C=CC=C7)NC4=O)=O; bioactivity: antibacterial
- CDA4a: C67H78N14O26, 1494.5212 Da; SMILES O=C(N[C@@H](CC(O)=O)C(N[C@H](C1=CC=C(O)C=C1)C(N[C@@H](CC(O)=O)C(NCC(N[C@@H](C(N[C@@H]([C@H](C)CC(O)=O)C(N/C(C(O[C@H](C)[C@@H]2NC([C@H](CO)NC(C(O3)C3CCC)=O)=O)=O)=C\C4=CNC5=C4C=CC=C5)=O)=O)[C@H](O)C(N)=O)=O)=O)=O)=O)[C@H](CC(O)=O)NC([C@@H](CC6=CNC7=C6C=CC=C7)NC2=O)=O; bioactivity: antibacterial
- CDA4b: C67H78N14O26, 1494.5212 Da; SMILES [H][C@]1(NC(=O)[C@]([H])(NC(=O)CNC(=O)[C@H](CC(O)=O)NC(=O)[C@H](NC(=O)[C@H](CC(O)=O)NC(=O)[C@H](CC(O)=O)NC(=O)[C@@H](CC2=CNC3=C2C=CC=C3)NC(=O)[C@@H](NC(=O)[C@H](CO)NC(=O)C2OC2CCC)[C@@H](C)OC(=O)\C(NC1=O)=C\C1=CNC2=C1C=CC=C2)C1=CC=C(O)C=C1)[C@H](O)C(N)=O)[C@H](C)CC(O)=O; bioactivity: antibacterial; database ids npatlas:NPA03812

Genes, in cluster order
- SCO3210 (CAB38581.1; 484 aa, - strand): putative 2-dehydro-3-deoxyheptonate aldolase
- SCO3211 (CAB38582.1; 258 aa, - strand): putative indoleglycerol phosphate synthase (trpC2). role: precursor biosynthesis
- SCO3212 (CAB38583.1; 335 aa, - strand): probable anthranilate phosphoribotransferase (trpD2). role: precursor biosynthesis
- SCO3213 (CAB38584.1; 200 aa, - strand): probable anthranilate synthase component II (trpG). role: precursor biosynthesis
- SCO3214 (CAB38585.1; 511 aa, - strand): probable anthranilate synthase component I (trpE2). role: precursor biosynthesis
- SCO3215 (CAB38586.1; 338 aa, - strand): 2-oxogluterate-3-methyltransferase (glmT). role: precursor biosynthesis (shown by activity assay; knock-out)
- SCO3216 (CAB38587.1; 796 aa, + strand): putative integral membrane ATPase. predicted role: other
- SCO3217 (CAB38588.1; 638 aa, + strand): putative transcriptional regulator. role: regulation
- SCO3218 (CAB38589.1; 71 aa, - strand): putative small conserved hypothetical protein. predicted role: biosynthetic, additional
- SCO3219 (CAB38590.1; 391 aa, - strand): putative lipase (putative secreted protein)
- SCO3220 (CAB38591.1; 142 aa, - strand): putative secreted protein
- SCO3221 (CAB38592.1; 284 aa, - strand): putative oxidoreductase
- SCO3222 (CAB38593.1; 151 aa, - strand): putative secreted protein
- SCO3223 (CAB38594.1; 264 aa, - strand): putative ABC transporter integral membrane protein. role: transport
- SCO3224 (CAB38595.1; 317 aa, - strand): putative ABC transporter ATP-binding protein. role: transport
- SCO3225 (CAB38596.1; 571 aa, + strand): two component sensor kinase (absA1). role: regulation (shown by other in vivo study)
- SCO3226 (CAB38597.1; 222 aa, + strand): two component system response regulator (absA2). role: regulation (shown by other in vivo study)
- SCO3227 (CAD55497.1; 444 aa, - strand): 4-hydroxyphenylglycine aminotransferase (hpgT). role: precursor biosynthesis; domain order Aminotran_1_2
- SCO3228 (CAB38520.1; 377 aa, - strand): 4-hydroxymandelate oxidase (Hmo). role: precursor biosynthesis (shown by knock-out)
- SCO3229 (CAB38519.1; 371 aa, - strand): 4-hydroxymandelic acid synthase (HmaS). role: precursor biosynthesis (shown by knock-out)
- SCO3230 (CAB38518.1; 7463 aa, + strand): CDA peptide synthetase I (CdaPs1). role: scaffold biosynthesis (shown by other in vivo study); domain order Condensation_Starter - AMP-binding - PCP - Condensation_LCL - AMP-binding - PCP - Condensation_LCL - AMP-binding - PCP - Epimerization - TIGR01720 - Condensation_DCL - AMP-binding - PCP - Condensation_LCL - AMP-binding - PCP - Condensation_LCL - AMP-binding - PCP - Epimerization - TIGR01720
- SCO3231 (CAB38517.1; 3670 aa, + strand): CDA peptide synthetase II (CdaPs2). role: scaffold biosynthesis (shown by other in vivo study); domain order NRPS-COM_Nterm - Cglyc - AMP-binding - PCP - Condensation_LCL - AMP-binding - PCP - Condensation_LCL - AMP-binding - PCP - Epimerization - TIGR01720
- SCO3232 (CAD55498.1; 2417 aa, + strand): CDA peptide synthetase III (CdaPs3). role: scaffold biosynthesis (shown by other in vivo study); domain order NRPS-COM_Nterm - Condensation_DCL - AMP-binding - PCP - Condensation_LCL - AMP-binding - PCP - Thioesterase
- SCO3233 (CAB38877.1; 272 aa, + strand): putative type II thioesterase. predicted role: biosynthetic, additional; domains PF00561, Abhydrolase_6
- SCO3234 (CAB38878.1; 300 aa, + strand): 3-hydroxyasparagine phosphotransferase (HasP). role: tailoring (shown by knock-out); domains APH
- SCO3235 (CAB38879.1; 615 aa, - strand): putative ABC transporter. role: transport
- SCO3236 (CAB38880.1; 333 aa, - strand): Asparagine oxygenase (AsnO). role: precursor biosynthesis (shown by activity assay; knock-out); domains TauD
- SCO3237 (CAB38881.1; 462 aa, - strand): conserved hypothetical protein
- SCO3238 (CAB38882.1; 386 aa, - strand): hypothetical protein
- SCO3239 (CAB38883.1; 289 aa, - strand): conserved hypothetical protein
- SCO3240 (CAB38884.1; 236 aa, - strand): conserved hypothetical protein
- SCO3241 (CAB38885.1; 290 aa, - strand): putaive isomerase
- SCO3242 (CAB38886.1; 291 aa, - strand): puitative transferase
- SCO3243 (CAB38887.1; 388 aa, - strand): putative myo-inositol phosphate synthase
- SCO3244 (CAB38888.1; 265 aa, - strand): putative secreted protein
- SCO3245 (CAB38889.1; 420 aa, - strand): Hexenoyl-S-ACP Monooxygenase (hcmO). role: precursor biosynthesis (shown by activity assay); domains Trp_halogenase
- SCO3246 (CAB38890.1; 330 aa, - strand): 3-Oxoacyl-[acyl carrier protein] synthase III (fabH4). role: precursor biosynthesis; domains fabH
- SCO3247 (CAB38891.1; 600 aa, - strand): Hexanoyl-S-ACP oxidase/epoxidase (hxcO). role: precursor biosynthesis (shown by activity assay; knock-out); domains Acyl-CoA_dh_M, Acyl-CoA_dh_1
- SCO3248 (CAB38892.1; 406 aa, - strand): 3-Oxoacyl-[acyl carrier protein] synthase II (fabF3). role: precursor biosynthesis (shown by other in vivo study); domain order PKS_KS(Iterative-KS)
- SCO3249 (CAB38893.1; 81 aa, - strand): acyl carrier protein. role: precursor biosynthesis (shown by activity assay); domain order PP-binding

Assembly line
Module 1 on SCO3230 (NRPS type1): condensation (Starter) - adenylation selecting serine [Sequence-based prediction]
Module 2 on SCO3230 (NRPS type1): condensation (LCL) - adenylation selecting threonine [Sequence-based prediction]
Module 3 on SCO3230 (NRPS type1): condensation (LCL) - adenylation selecting tryptophan [Structure-based inference [doi:10.1016/s1074-5521(02)00252-1, doi:10.1099/00221287-144-1-193]] - epimerase
Module 4 on SCO3230 (NRPS type1): condensation (DCL) - adenylation selecting aspartic acid [Sequence-based prediction]
Module 5 on SCO3230 (NRPS type1): condensation (LCL) - adenylation selecting aspartic acid [Sequence-based prediction]
Module 6 on SCO3230 (NRPS type1): condensation (LCL) - adenylation selecting 4-hydroxyphenylglycine [Sequence-based prediction] - epimerase
Module 7 on SCO3231 (NRPS type1): condensation (DCL) - adenylation selecting aspartic acid
Module 8 on SCO3231 (NRPS type1): condensation (LCL) - adenylation selecting glycine [Sequence-based prediction]
Module 9 on SCO3231 (NRPS type1): condensation (LCL) - adenylation selecting asparagine, 3S-hydroxyasparagine [Structure-based inference] - epimerase
Module 10 on SCO3232 (NRPS type1): condensation (DCL) - adenylation selecting glutamic acid, 3R-methylglutamic acid
Module 11 on SCO3232 (NRPS type1): condensation (LCL) - adenylation selecting tryptophan [Structure-based inference [doi:10.1016/s1074-5521(02)00252-1, doi:10.1021/ol0701619, doi:10.1099/00221287-144-1-193]]

References: PMID 12445768, PMID 16925444, PMID 17784761, PMID 11790750, PMID 17513473, PMID 18020333, PMID 15099062, PMID 22711659, PMID 17322197, PMID 17373765, PMID 18237171, PMID 21135931, PMID 22245678, doi:10.1016/s1074-5521(02)00252-1, doi:10.1099/00221287-144-1-193, doi:10.1021/ol0701619